Other reactions (part 18 of 36)

ModelSEED model template for mycobacteria. Each reaction is followed by the functional roles that bring it into a model.

2 ATP + Phosphorylase-b <=> 2 ADP + Phosphorylase-a (rxn17686; gapfilling)
ATP + Pyruvate-dehydrogenases <=> ADP + Phosphorylated-pyruvate-dehydrogenases (rxn17687; gapfilling)
ATP + Protein-Histidines <=> ADP + 2 H+ + Protein-3-phospho-L-histidines (rxn17697; gapfilling)
ATP + Protein-Histidines <=> ADP + 2 H+ + Protein-N-phosphohistidine (rxn17698; gapfilling)
ATP + Protein-Histidines <=> ADP + 2 H+ + Protein-phospho-L-histidines (rxn17699; gapfilling)
Phosphoenolpyruvate + Protein-Histidines <=> Pyruvate + H+ + Protein-3-phospho-L-histidines (rxn17700; gapfilling)
ATP + H+ + 5-PP-InsP5 <=> ADP + 1,5-bisdiphosphoinositol-1D-myo-inositol (2,3,4,6)tetrakisphosphate (rxn17703; gapfilling)
Alpha-D-aldose-1-phosphates + Nucleoside-Triphosphates <=> PPi + NDP-hexose (rxn17706; gapfilling)
GTP + H+ + L-Fucose 1-phosphate <=> PPi + GUANOSINE_DIPHOSPHATE_FUCOSE (rxn17707; gapfilling)
ADP + Alpha-D-aldose-1-phosphates <=> Phosphate + ADP-Aldoses (rxn17708; gapfilling)
Alpha-D-aldose-1-phosphates + Nucleoside-Diphosphates <=> Phosphate + H+ + NDP-aldose (rxn17709; gapfilling)
2'-(5''-triphosphoribosyl)-3'-dephospho-CoA + APO-CITRATE-LYASE <=> PPi + HOLO-CITRATE-LYASE (rxn17711; gapfilling)
UTP + Sugar-1-Phosphate <=> PPi + UDP-sugar (rxn17712; gapfilling)
UTP + H+ + N-Acetyl-D-galactosamine 1-phosphate <=> PPi + UDP-N-acetyl-D-galactosamine (rxn17713; gapfilling)
L-Inositol + CDPDIACYLGLYCEROL <=> CMP + H+ + L-1-phosphatidyl-inositols (rxn17715; gapfilling)
UDP-N-acetylglucosamine + DOLICHOLP <=> UMP + CPD-190 (rxn17718; gapfilling)
Glycoprotein D-mannose + UDP-GLUCOSE => H+ + UMP + Glycoprotein 6-(D-glucose-1-phospho)-D-mannose (rxn17721; gapfilling)
Choline + CDPDIACYLGLYCEROL <=> CMP + H+ + Lecithin (rxn17723; gapfilling)
H2O + ATP + Phospho-alpha-glucans <=> Phosphate + AMP + 2 H+ + O-phospho-phospho-alpha-glucans (rxn17728; gapfilling)
Triphosphate + Microsomal-membrane-proteins <=> PPi + Phospho-Microsomal-membrane-proteins (rxn17730; gapfilling)
2 S-Adenosyl-L-methionine + L-Cysteine + Dethiobiotin => L-Alanine + 2 L-Methionine + BIOT + 2 5'-Deoxyadenosine (rxn17731; gapfilling)
3-phosphoadenylylsulfate + ALPHA-D-GLUCOSYL-ETCETERA-ACYLGLYCEROL <=> Adenosine 3-5-bisphosphate + H+ + 6-SULFO-ALPHA-ETCETERA-ACYLGLYCEROL (rxn17733; gapfilling)
2 H+ + Selenophosphate + L-seryl-SEC-tRNAs <=> Phosphate + Charged-SEC-tRNAs (rxn17739; gapfilling)
CO2 + Oxo-glutarate-dehydro-suc-DH-lipoyl => 2-Oxoglutarate + H+ + Oxo-glutarate-dehydrogenase-lipoyl (rxn17746; gapfilling)
(R)-3-Hydroxyacyl-[acyl-carrier protein] <=> H2O + trans-2,3-Dehydroacyl-[acyl-carrier protein] (rxn17757; gapfilling)
NAD + (S)-3-Hydroxyisobutyric acid <=> NADH + H+ + (S)-Methylmalonate semialdehyde (rxn17758; gapfilling)
H2O + 3-Ketosucrose <=> D-Fructose + 3-dehydro-alpha-D-glucose (rxn17760; gapfilling)
H2O + 3-Prime-Ribonucleoside-Monophosphates <=> Phosphate + Ribonucleosides (rxn17761; gapfilling)
Succinyl-CoA + 3-Oxo acid <=> Succinate + 3-KETOACYL-COA (rxn17769; gapfilling)
Malonyl-acyl-carrierprotein- + Saturated-Fatty-Acyl-ACPs <=> CO2 + ACP + 3-Oxoacyl-[acyl-carrier protein] (rxn17770; gapfilling)
H2O + 1,2-Diacyl-sn-glycerol <=> CPD-504 + Fatty-Acids (rxn17773; gapfilling)
H2O + CPD-504 <=> Glycerol + Fatty-Acids (rxn17774; gapfilling)
H2O + Alkyl-acetyl-glycero-phosphocholines <=> Acetate + H+ + 1-Alkyl-sn-glycero-3-phosphocholines (rxn17775; gapfilling)
H2O + CPD-452 <=> Acetate + D-Glucosaminylphosphatidylinositol (rxn17777; gapfilling)
H2O + Acyl-homoserine-lactones <=> H+ + Acyl-homoserines (rxn17784; gapfilling)
H2O + N-(3-Oxohexanoyl)homoserine lactone => H+ + N-(3-oxohexanoyl)-L-homoserine (rxn17785; gapfilling)
H2O + AI-1 (Vibrio harveyi) => H+ + N-(3-hydroxybutanoyl)-L-homoserine (rxn17786; gapfilling)
H2O + OOHL => H+ + N-(3-oxooctanoyl)-L-homoserine (rxn17787; gapfilling)
H2O + N-(3-oxo-dodecanoyl)-L-homoserine lactone => H+ + N-(3-oxododecanoyl)-L-homoserine (rxn17788; gapfilling)
H2O + N-Butyryl-L-homoserine lactone => H+ + 2 -(Butylamido)-4-hydroxybutanoic acid (rxn17789; gapfilling)
H2O + AI-1-2 (Vibrio fischeri) => H+ + N-(octanoyl)-L-homoserine (rxn17790; gapfilling)
Single-Stranded-DNAs <=> Dinucleotide-Nucleic-Acid + Trinucleotides (rxn17793; gapfilling)
Single-Stranded-DNAs <=> SS-Oligodeoxyribonucleotides (rxn17794; gapfilling)
H2O + Oligonucleotides <=> Nucleoside-Monophosphates (rxn17797; gapfilling)
H2O + RNA-Holder <=> 3-Prime-Ribonucleoside-Monophosphates (rxn17800; gapfilling)
H2O + Polynucleotide-Holder <=> Nucleoside-Monophosphates (rxn17801; gapfilling)
H2O + H+ + Oleoyl-ACPs <=> Oleate + ACP (rxn17803; gapfilling)
H2O + ACYL-COA <=> CoA + Carboxylates (rxn17804; gapfilling)
AP-Site-Created <=> AP site removed from DNA (rxn17815; gapfilling)
ATP + DNA-N <=> ADP + Phosphate + Double-Stranded-DNA-with-terminal-PO4s (rxn17816; gapfilling)
H2O + DNA-N <=> Double-Stranded-DNA-with-terminal-PO4s (rxn17817; gapfilling)
H2O + DNA-N <=> H+ + 3-Hydroxy-Terminated-DNAs + 5-Phospho-terminated-DNAs (rxn17819; gapfilling)
H2O + DNA-Holder <=> 3-Prime-Ribonucleoside-Monophosphates + 3-phosphooligonucleotides (rxn17821; gapfilling)
H2O + ssRNAs <=> Ribonucleoside-Monophosphates (rxn17825; gapfilling)
CPD0-2352 <=> CPD0-2353 + ssRNAs (rxn17834; gapfilling)
H2O + RNA-Holder <=> 3-Prime-Ribonucleoside-Monophosphates + 3-phosphooligonucleotides (rxn17839; gapfilling)
H2O + RNA-Holder <=> 23-Cyclic-Nucleotides (rxn17841; gapfilling)
H2O + RNA-Holder <=> 3-Phosphomonucleotides + 3-phosphooligonucleotides (rxn17842; gapfilling)
H2O + General-Phos-Protein-Substrates <=> Phosphate + General-Protein-Substrates (rxn17849; gapfilling)
H2O + Phosphorylated-pyruvate-dehydrogenases <=> Phosphate + Pyruvate-dehydrogenases (rxn17850; gapfilling)
H2O + 1-PHOSPHATIDYL-1D-MYO-INOSITOL-34-BISPH <=> Phosphate + CPD-177 (rxn17855; gapfilling)
H2O + PHOSPHATIDYLINOSITOL-345-TRIPHOSPHATE <=> Phosphate + PHOSPHATIDYL-MYO-INOSITOL-45-BISPHOSPHA (rxn17856; gapfilling)
H2O + Polynucleotide-Holder <=> 5-Phosphomononucleotides + 5-phosphooligonucleotides (rxn17857; gapfilling)
H2O + Polynucleotide-Holder <=> 3-Prime-Ribonucleoside-Monophosphates + 3-phosphooligonucleotides (rxn17858; gapfilling)
L-1-phosphatidyl-inositols <=> D-myo-Inositol 1,2-cyclic phosphate + 1,2-Diacyl-sn-glycerol (rxn17859; gapfilling)
H2O + PHOSPHATIDYL-MYO-INOSITOL-45-BISPHOSPHA <=> H+ + Ins(1,4,5)P3 + 1,2-Diacyl-sn-glycerol (rxn17860; gapfilling)
H2O + Adenylyl-glutamine-synthases <=> AMP + Glutamine-synthases (rxn17863; gapfilling)
H2O + CPD-189 <=> CMP + H+ + CPD-1119 (rxn17875; gapfilling)
D-Glucosaminylphosphatidylinositol <=> 1,2-Diacyl-sn-glycerol + 6-(alpha-D-Glucosaminyl)-1D-myo-inositol 1,2-cyclic phosphate (rxn17876; gapfilling)
H2O + CPD-166 => H+ + beta-D-Glucose + DOLICHOLP (rxn17877; gapfilling)
H2O + CPD-171 => H+ + DOLICHOLP + MANNOSE (rxn17878; gapfilling)
H2O + CHONDROITIN-4-SULFATE <=> Sulfate + H+ + Chondroitin-N-acetyl-galactosamines (rxn17879; gapfilling)
H2O + Chondroitin-sulfate-GlcA2S <=> Sulfate + H+ + Chondroitin-D-glucuronates (rxn17885; gapfilling)
H2O + Chondroitin-GalNAc-6S <=> Sulfate + H+ + Chondroitin-N-acetyl-galactosamines (rxn17887; gapfilling)
H2O + Starch <=> Maltose + Glucose (rxn17890; gapfilling)
H2O + Brachiose => alpha-D-Glucose + D-Glucose (rxn17891; gapfilling)
H2O + KERATAN-6-SULFATE <=> Oligosaccharides (rxn17895; gapfilling)
H2O + Starch <=> alpha-Maltose (rxn17913; gapfilling)
MALTOOLIGOSYLTREHALOSE <=> TRHL + Maltodextrins (rxn17922; gapfilling)
H2O + Polysaccharides <=> Oligosaccharides (rxn17923; gapfilling)
H2O + iota-Carrageenan <=> iota-neocarratetraose sulfate + iota-neocarrahexaose sulfate (rxn17935; gapfilling)
H2O + Neoagaro-oligosaccharides <=> 3,6-anhydro-alpha-L-galactopyranose + agarobiose + D-Galactose (rxn17938; gapfilling)
H2O + 6-Phosphosucrose => beta-D-Glucose 6-phosphate + beta-D-Fructose (rxn17953; gapfilling)
H2O + Truncated-Limit-Dextrins <=> beta-D-Glucose + CPD0-1027 (rxn17956; gapfilling)
H2O + N-acetyl-a-D-glucosaminyl-glycoproteins <=> N-Acetyl-D-chondrosamine + General-Glycoprotein-Substrates (rxn17966; gapfilling)
H2O + 1-5-L-Arabinooligosaccharides <=> alpha-L-Arabinose (rxn17972; gapfilling)
H2O + kappa-Carrageenan <=> 3,6-anhydro-alpha-D-galactopyranosyl-(1->3)-4-O-sulfo-D-galactose + neocarratetraose 4-O-disulfate (rxn18000; gapfilling)
ADP-D-ribosyl-nitrogen-reductases <=> ADPribose + Nitrogen-reductases (rxn18020; gapfilling)
H2O + 1-Alkenylglycerophosphocholine <=> Glycerophosphocholine + Aldehydes (rxn18022; gapfilling)
H2O + General-Protein-Substrates <=> Amino-Acids-20 + Peptides (rxn18028; gapfilling)
General-Protein-Substrates <=> 2 Peptides (rxn18029; gapfilling)
H2O + TRIPEPTIDES <=> Amino-Acids-20 + DIPEPTIDES (rxn18035; gapfilling)
H2O + DIPEPTIDES <=> 2 Amino-Acids-20 (rxn18040; gapfilling)
H2O + DIPEPTIDES <=> 2 Amino-Acids-20 (rxn18046; gapfilling)
Peptides <=> DIPEPTIDES (rxn18050; gapfilling)
H2O + POLYPEPTIDE <=> Peptides + TRIPEPTIDES (rxn18051; gapfilling)
H2O + General-Protein-Substrates <=> DIPEPTIDES + Peptides (rxn18052; gapfilling)
H2O + POLYPEPTIDE <=> DIPEPTIDES + Peptides (rxn18055; gapfilling)
H2O + NAcMur-Peptide-NAcGlc-Undecaprenols <=> D-Alanine + NAcMur-4Peptide-NAcGlc-Undecaprenols (rxn18060; gapfilling)
H2O + 5-OXOPROLYL-PEPTIDE <=> 5-Oxoproline + Peptides (rxn18075; gapfilling)
Factor-Va <=> Peptides (rxn18103; gapfilling)
General-Protein-Substrates <=> Peptides (rxn18134; gapfilling)
H2O + General-Protein-Substrates <=> Peptides (rxn18148; gapfilling)
POLYPEPTIDE <=> Peptides (rxn18149; gapfilling)
H2O + General-Protein-Substrates <=> 2 Peptides (rxn18158; gapfilling)
H2O + CPD-8541 <=> H+ + N-Acetyl-beta-D-glucosaminylamine + Protein-L-Aspartates (rxn18162; gapfilling)
H2O + H+ + Acyl-homoserine-lactones <=> 2-Aminobutan-4-olide + Carboxylates (rxn18175; gapfilling)
H2O + AI-1 (Vibrio harveyi) <=> (R)-3-Hydroxybutanoate + 2-Aminobutan-4-olide (rxn18176; gapfilling)
H2O + AI-1-2 (Vibrio fischeri) <=> 2-Aminobutan-4-olide + octanoate (rxn18177; gapfilling)
Acetylated-histones <=> N6-acetyl-L-lysine + Deacetylated-histones (rxn18178; gapfilling)
2 H2O + H+ + Nitriles <=> NH3 + Carboxylates (rxn18180; gapfilling)
2 H2O + H+ + Aliphatic-Nitriles <=> NH3 + Carboxylates (rxn18181; gapfilling)
H2O + OLIGOSACCHARIDE-DIPHOSPHODOLICHOL <=> 2 H+ + Oligosaccharide phosphate + DOLICHOLP (rxn18186; gapfilling)
H2O + 2,6-Dioxo-6-phenylhexa-3-enoate => H+ + Benzoate + 2-keto-4-pentenoate (rxn18912; gapfilling)
H2O + 2-Hydroxymuconic semialdehyde => Formate + H+ + 2-keto-4-pentenoate (rxn18913; gapfilling)
NADH + H+ + 3-oxo-deoxycholyl-CoA <=> NAD + Deoxycholoyl-CoA (rxn18916; gapfilling)
H2O + Sulfo-Aldehydes => H+ + Sulfite + 2-Hydroxymuconate (rxn18919; gapfilling)
O2 + 2 H+ + ABEE + NADH-P-OR-NOP <=> H2O + CO2 + p-Aminophenol + NAD-P-OR-NOP (rxn18920; gapfilling)
2-Oxoglutarate + L-erythro-4-Hydroxyglutamate <=> L-Glutamate + 4-Hydroxy-2-oxoglutarate (rxn18921; gapfilling)
H+ + (2Z)-5-oxohex-2-enedioate => CO2 + 2-keto-4-pentenoate (rxn18926; gapfilling)
2-dehydro-3-deoxy-L-arabinonate <=> Pyruvate + Glycolaldehyde (rxn18927; gapfilling)
KDO <=> Pyruvate + D-ARABINOSE (rxn18928; gapfilling)
CPD-187 <=> 2 Pyruvate (rxn18929; gapfilling)
H2O + Phosphoenolpyruvate + CPD-841 <=> Phosphate + CPD-624 (rxn18931; gapfilling)
(24R)-hydroxy,(25R)-trihydroxycholestanoyl-CoA <=> H2O + (24E)-3alpha,7alpha,12alpha-trihydroxy-5beta-cholest-24-enoyl-CoA (rxn18932; gapfilling)
2-dehydro-3-deoxy-L-arabinonate => H2O + 2,5-Dioxopentanoate (rxn18934; gapfilling)
Beta-3-hydroxybutyryl-ACPs => H2O + Crotonyl-ACPs (rxn18935; gapfilling)
Xanthan <=> CPD-12982 + beta-D-Man-4,6-pyruvate (rxn18940; gapfilling)
DNA-containing-abasic-Sites <=> 2 H+ + 3-terminal-unsaturated-sugars + 5-Phosphopolynucleotides (rxn18958; gapfilling)
3-Aminobutanoyl-CoA <=> NH3 + Crotonyl-CoA (rxn18959; gapfilling)
4-Hydroxybenzoate + Farnesylfarnesylgeraniol => PPi + 3-Octaprenyl-4-hydroxybenzoate (rxn18965; gapfilling)
H2O + Ribonucleoside-Monophosphates <=> Phosphate + Ribonucleosides (rxn18968; gapfilling)
Protein-L-serines <=> Protein-D-serines (rxn18976; gapfilling)
Trans-D2-decenoyl-ACPs <=> Cis-delta-3-decenoyl-ACPs (rxn18982; gapfilling)
Maltodextrins <=> MALTOOLIGOSYLTREHALOSE (rxn18987; gapfilling)
5'-Phosphoribosyl-4-carboxy-5-aminoimidazole => H+ + 5-carboxyamino-1-(5-phospho-D-ribosyl)imidazole (rxn18988; gapfilling)
Negatively-super-coiled-DNAs <=> Relaxed-DNAs (rxn18990; gapfilling)
ATP + L-Aspartate + ASX-tRNAs <=> PPi + AMP + H+ + ASPARTYL-ASX-TRNAS (rxn18994; gapfilling)
ATP + L-Glutamate + GLX-tRNAs <=> PPi + AMP + H+ + GLUTAMYL-GLX-TRNAS (rxn18995; gapfilling)
ATP + L-Lysine + PYL-tRNA <=> PPi + AMP + H+ + Lysyl-PYL-tRNAs (rxn18996; gapfilling)
ATP + Carboxylates + General-Protein-Substrates <=> PPi + AMP + Acyl-protein-thioesters (rxn18998; gapfilling)
ATP + Adenosylcobyric acid + 1-Aminopropan-2-ol => ADP + Phosphate + H+ + Adenosyl cobinamide (rxn19001; gapfilling)
ATP + D-Aspartate + GlcNAc-(1->4)-MurNAc(oyl-L-Ala-gamma-D-Glu-L-Lys-D-Ala-D-Ala)-diphosphoundecaprenol => ADP + Phosphate + H+ + N-acetylmuramoyl-L-alanyl-D-glutamyl-N-(beta-D-asparatyl)-L-lysyl-D-alanyl-D-alanine-diphosphoundecaprenyl-N-acetylglucosamine (rxn19002; gapfilling)
ATP + 2 L-Amino-Acids <=> ADP + Phosphate + H+ + L-Aminoacyl-L-Amino-Acids (rxn19005; gapfilling)
ATP + L-Aspartate + Cyanophycin <=> ADP + Phosphate + Cyanophycin-aspartate (rxn19006; gapfilling)
ATP + L-Arginine + Cyanophycin-aspartate <=> ADP + Phosphate + Cyanophycin (rxn19007; gapfilling)
ATP + BIOT + Apo-Propionyl-CoA-CO2-ligases <=> PPi + AMP + H+ + Propionyl-CoA-CO2-ligases (rxn19008; gapfilling)
ATP + BIOT + apo-Transcarboxylases <=> PPi + AMP + holo-Transcarboxylases (rxn19012; gapfilling)
H2O + ATP + L-Glutamine + L-aspartyl-tRNAAsn <=> ADP + Phosphate + L-Glutamate + 2 H+ + Charged-ASN-tRNAs (rxn19013; gapfilling)
H2O + ATP + L-Glutamine + L-glutamyl-tRNAGln <=> ADP + Phosphate + L-Glutamate + H+ + Charged-GLN-tRNAs (rxn19014; gapfilling)
6-Phospho-D-gluconate + NAD-P-OR-NOP <=> CO2 + D-Ribulose5-phosphate + NADH-P-OR-NOP (rxn19016; gapfilling)
9-Fluorenol + 2 NAD-P-OR-NOP <=> 9-Fluorenone + 2 NADH-P-OR-NOP (rxn19019; gapfilling)
CDP-abequose + D-Mannosyl-L-rhamnosyl-D-galactose-1-diphospholipid <=> H+ + CDP + D-abequosyl-D-mannosyl-L-rhamnosyl-D-galactose-1-diphospholipid (rxn19022; gapfilling)
Acetate + Saturated-Fatty-Acyl-CoA <=> Acetyl-CoA + Fatty-Acids (rxn19023; gapfilling)
2-Oxoglutarate + N6-acetyl-L-lysine <=> L-Glutamate + 2-Oxo-6-acetamidocaproate (rxn19024; gapfilling)
NADP + DIOH-ISOVALERATE <=> NADPH + H+ + (S)-2-Acetolactate (rxn19027; gapfilling)
Acetone cyanhydrin <=> HCN + Acetone (rxn19028; gapfilling)
H2O + Acetic-Esters <=> Acetate + H+ + Alcohols (rxn19032; gapfilling)
Acetyl-CoA + Corrinoid-Fe-S-proteins <=> CoA + CO + Methylated-corrinoid-Fe-S-Proteins (rxn19033; gapfilling)
CoA + GTP + Carboxylates <=> Phosphate + GDP + H+ + ACYL-COA (rxn19036; gapfilling)
Neu5Ac <=> Pyruvate + N-acetyl-beta-D-mannosamine (rxn19038; gapfilling)
NADP + ACYL-COA <=> NADPH + H+ + D2-ENOYL-COA (rxn19043; gapfilling)
NADPH + H+ + (2E)-docosenoyl-CoA => NADP + Behenoyl-CoA (rxn19044; gapfilling)
NADPH + H+ + (2E)-arachidoenoyl-CoA => NADP + Icosanoyl-CoA (rxn19046; gapfilling)
NADPH + H+ + (2E)-cerotenoyl-CoA => NADP + cerotoyl-CoA (rxn19047; gapfilling)
O2 + ACYL-COA <=> H2O2 + TRANS-D2-ENOYL-COA (rxn19049; gapfilling)
O2 + Octanoyl-CoA => H2O2 + (2E)-Octenoyl-CoA (rxn19050; gapfilling)
ATP + ACP + Long-Chain-Fatty-Acids <=> PPi + AMP + Long-Chain-Acyl-ACPs (rxn19053; gapfilling)
ETF-Oxidized + Saturated-Fatty-Acyl-CoA <=> ETF-Reduced + TRANS-D2-ENOYL-COA (rxn19056; gapfilling)
ATP + CoA + CPD66-39 <=> PPi + AMP + Saturated-Fatty-Acyl-CoA (rxn19057; gapfilling)
ATP + CPD-504 <=> ADP + H+ + ACYL-SN-GLYCEROL-3P (rxn19065; gapfilling)
Acyl-[acyl-carrier protein] + 2-ACYL-GPE <=> ACP + L-1-PHOSPHATIDYL-ETHANOLAMINE (rxn19066; gapfilling)
CTP + CPD-1119 <=> PPi + CPD-189 (rxn19068; gapfilling)
H2O + Acyl-Phosphates <=> Phosphate + Carboxylates (rxn19069; gapfilling)
H2O + Adenosine <=> Adenine + RIBOSE (rxn19072; gapfilling)
AMP + 2 H+ + Sulfite + Acceptor <=> APS + Donor-H2 (rxn19074; gapfilling)
H2O + CPD-557 <=> ADPribose + Protein-L-Arginines (rxn19076; gapfilling)
ADP + Red-Thioredoxin => H2O + dADP + Ox-Thioredoxin (rxn19077; gapfilling)
CoA + 2-amino-4-ketopentanoate <=> Acetyl-CoA + D-Alanine (rxn19080; gapfilling)
L-Alanine + 2-Oxo-carboxylates <=> Pyruvate + L-Amino-Acids (rxn19081; gapfilling)
ATP + L-Alanine + ALA-tRNAs <=> PPi + AMP + H+ + Charged-ALA-tRNAs (rxn19082; gapfilling)
H+ + Charged-ALA-tRNAs + L-1-PHOSPHATIDYL-GLYCEROL <=> 3-O-L-Alanyl-1-O-phosphatidylglycerol + ALA-tRNAs (rxn19084; gapfilling)
NAD + Primary-Alcohols <=> NADH + H+ + Aldehydes (rxn19086; gapfilling)
Alcohols + NAD-P-OR-NOP <=> H+ + Aldehydes + NADH-P-OR-NOP (rxn19088; gapfilling)
NADPH + H+ + 3-Hexenal <=> NADP + 3-Hexenol (rxn19089; gapfilling)
NAD + 3-Hexenol <=> NADH + H+ + 3-Hexenal (rxn19090; gapfilling)
NADPH + H+ + (E)-2-penten-1-al <=> NADP + (E)-2-pentenol (rxn19091; gapfilling)
NADP + Alcohols <=> NADPH + H+ + Aldehydes (rxn19096; gapfilling)
Acetyl-CoA + Alcohols <=> CoA + Acetic-Esters (rxn19097; gapfilling)
O2 + Primary-Alcohols <=> H2O2 + Aldehydes (rxn19098; gapfilling)
O2 + 1-eicosanol => H2O2 + eicosanal (rxn19102; gapfilling)
O2 + 1-tetradecanol => H2O2 + tetradecanal (rxn19106; gapfilling)
3-phosphoadenylylsulfate + Alcohols <=> Adenosine 3-5-bisphosphate + H+ + Organo-Sulfates (rxn19109; gapfilling)
H2O + Aldehydes + NAD-P-OR-NOP <=> H+ + Carboxylates + NADH-P-OR-NOP (rxn19110; gapfilling)
H2O + NAD + 2-trans,6-trans-Farnesal <=> NADH + 2 H+ + Farnesoic acid (rxn19111; gapfilling)
H2O + NAD + hexacosanal <=> NADH + 2 H+ + hexacosanoate (rxn19112; gapfilling)
H2O + NAD + octacosanal <=> NADH + 2 H+ + montanate (rxn19113; gapfilling)
H2O + NAD + triacontanal <=> NADH + 2 H+ + melissate (rxn19114; gapfilling)
H2O + NADP + L-Lactaldehyde <=> NADPH + 2 H+ + L-Lactate (rxn19115; gapfilling)
H2O + NADP + Aldehydes <=> NADPH + H+ + Carboxylates (rxn19116; gapfilling)
H2O + O2 + Aldehydes <=> H2O2 + Carboxylates (rxn19117; gapfilling)
H2O + O2 + Acetaldehyde => H2O2 + Acetate + H+ (rxn19118; gapfilling)
H2O + O2 + Heptanal => H2O2 + H+ + HPA (rxn19119; gapfilling)
H2O + NAD + Aldehydes <=> NADH + H+ + Carboxylates (rxn19121; gapfilling)
NADP + D-glucitol 6-phosphate <=> NADPH + H+ + beta-D-Glucose 6-phosphate (rxn19126; gapfilling)
beta D-Galactose <=> alpha-D-Galactose (rxn19128; gapfilling)
Acceptor + Primary-Alcohols <=> Aldehydes + Donor-H2 (rxn19131; gapfilling)
O2 + FMNH2 + Aldehydes <=> H2O + FMN + hn + Carboxylates (rxn19132; gapfilling)
H2O + 1-Alkyl-2-acetyl-sn-glycero-3-phosphates <=> Phosphate + 1-Alkyl-2-acetyl-sn-glycerol (rxn19136; gapfilling)
ATP + 1-Alkyl-sn-glycerol <=> ADP + H+ + 1-Alkyl-sn-glycerol-3-phosphates (rxn19137; gapfilling)
1-ACYL-GLYCERONE-3-PHOSPHATE + Long-chain-alcohols <=> H+ + 1-alkyl-glycerone 3-phosphate + Long-Chain-Carboxylates (rxn19138; gapfilling)
L-Amino-Acids <=> D-Amino-Acids (rxn19158; gapfilling)
H2O + H+ + N-Acylated-Amino-Acids <=> Carboxylates + L-Amino-Acids (rxn19160; gapfilling)
Acetyl-CoA + Deoxystreptamine-Antib <=> CoA + H+ + N3-Acetal-deoxystreptamine-antib (rxn19163; gapfilling)
NAD + 1-Aminopropan-2-ol <=> NADH + H+ + Aminoacetone (rxn19164; gapfilling)
Maltose + Amylotriose <=> beta-D-Glucose + Maltotetraose (rxn19167; gapfilling)
NADP + 2 Vitamin B12r => NADPH + 2 Aquacobalamin (rxn19172; gapfilling)
NAD + 2 Vitamin B12r => NADH + 2 Aquacobalamin (rxn19173; gapfilling)
D-Arabinonate => H2O + 2-Dehydro-3-deoxy-D-pentonate (rxn19174; gapfilling)
L-ARABINOSE <=> L-Ribulose (rxn19175; gapfilling)
O2 + Arachidonate => (6E,8Z,11Z,14Z)-(5s)-5-hydroperoxycosa-6,8,11,14-tetraenoate (rxn19176; gapfilling)
Acetyl-CoA + 2-Arylethylamines <=> CoA + H+ + N-Acetyl-2-Arylethylamines (rxn19179; gapfilling)
ATP + L-Arginine + ARG-tRNAs <=> PPi + AMP + H+ + Charged-ARG-tRNAs (rxn19182; gapfilling)
Charged-ARG-tRNAs + General-Protein-Substrates <=> ARG-tRNAs + Protein-L-Arginines (rxn19183; gapfilling)
NADP + Aryl-Alcohol <=> NADPH + H+ + Aryl-Aldehyde (rxn19185; gapfilling)
NAD + Aryl-Alcohol <=> NADH + H+ + Aryl-Aldehyde (rxn19186; gapfilling)
NADP + PPi + AMP + Aryl-Aldehyde <=> ATP + NADPH + Aromatic-Acid (rxn19188; gapfilling)
H2O + NAD + Aryl-Aldehyde <=> NADH + H+ + Aromatic-Acid (rxn19189; gapfilling)
H2O + O2 + Aryl-Aldehyde <=> H2O2 + Aromatic-Acid (rxn19190; gapfilling)
3-phosphoadenylylsulfate + Aryl-Alcohol <=> Adenosine 3-5-bisphosphate + Aryl-sulfates (rxn19194; gapfilling)
5 H+ + Aryl-Amines + UDP-GLUCOSE <=> UDP + N-D-Glucosylarylamine (rxn19195; gapfilling)
Acetyl-CoA + 5 H+ + Aryl-Amines <=> CoA + N-Acetylarylamine (rxn19196; gapfilling)
3-phosphoadenylylsulfate + All-Amines <=> Adenosine 3-5-bisphosphate + Sulfamates (rxn19197; gapfilling)
H2O + N-Formyl-L-kynurenine => Formate + H+ + Kynurenine (rxn19202; gapfilling)
PPi + L-Ascorbate <=> Phosphate + 2-phospho-L-ascorbate (rxn19205; gapfilling)
L-Ascorbate + Acetylphosphate <=> Acetate + 2-phospho-L-ascorbate (rxn19206; gapfilling)
ATP + L-Ascorbate => ADP + 2-phospho-L-ascorbate (rxn19207; gapfilling)
ATP + L-Asparagine + ASN-tRNAs <=> PPi + AMP + 2 H+ + Charged-ASN-tRNAs (rxn19209; gapfilling)
Glyoxalate + L-Asparagine <=> Glycine + 2-Oxosuccinamate (rxn19210; gapfilling)
ATP + L-Aspartate + ASP-tRNAs <=> PPi + AMP + H+ + Charged-ASP-tRNAs (rxn19211; gapfilling)
3-oxo-delta4-cholyl-CoA => H2O + 3-oxo-delta4,6-cholyl-CoA (rxn19214; gapfilling)
NADH + H+ + 3-oxo-delta4-deoxycholyl-CoA => NAD + 3-oxo-deoxycholyl-CoA (rxn19215; gapfilling)
NADH + H+ + 3-oxo-delta4,6-cholyl-CoA <=> NAD + 3-oxo-delta4-deoxycholyl-CoA (rxn19216; gapfilling)
NADH + H+ + 3-oxo-delta4-cholyl-CoA => NAD + 3-oxo-choloyl-CoA (rxn19220; gapfilling)
ATP + H2CO3 + BCCP-dimers <=> ADP + Phosphate + H+ + Carboxybiotin-BCCP (rxn19235; gapfilling)
ATP + BIOT + BCCP-monomers <=> PPi + AMP + BCCP-biotin-monomers (rxn19236; gapfilling)
O2 + 3-Phenylcatechol => H+ + 2-hydroxy-6-oxo-6-phenyl-2,4-hexadienoate (rxn19238; gapfilling)
CoA + Butanal + NAD-P-OR-NOP <=> H+ + Butyryl-CoA + NADH-P-OR-NOP (rxn19244; gapfilling)
ATP + CoA + Carboxylates <=> PPi + AMP + H+ + ACYL-COA (rxn19245; gapfilling)
Butyryl-CoA + ETF-Oxidized <=> Crotonyl-CoA + ETF-Reduced (rxn19247; gapfilling)
H2O + CO + Acceptor <=> CO2 + Donor-H2 (rxn19251; gapfilling)
NADP + Secondary-Alcohols <=> NADPH + H+ + LONG-CHAIN-KETONE (rxn19252; gapfilling)
2 L-1-PHOSPHATIDYL-GLYCEROL <=> Glycerol + CARDIOLIPIN (rxn19256; gapfilling)
H2O + Acetyl-CoA + tetrahydrosarcinapterin + 2 Oxidized-ferredoxins => CoA + CO2 + 2 H+ + 5-Methyl-H4SPT + 2 Reduced-ferredoxins (rxn19267; gapfilling)
H2O + CDPDIACYLGLYCEROL <=> CMP + 2 H+ + L-PHOSPHATIDATE (rxn19268; gapfilling)
CTP + H+ + L-PHOSPHATIDATE <=> PPi + CDPDIACYLGLYCEROL (rxn19270; gapfilling)
CTP + H+ + dipalmitoyl phosphatidate <=> PPi + CDP-1,2-dipalmitoylglycerol (rxn19272; gapfilling)
CDP + Red-Thioredoxin => H2O + dCDP + Ox-Thioredoxin (rxn19277; gapfilling)
GDP-glucose + CELLULOSE <=> GDP + 1-4-beta-D-Glucan (rxn19280; gapfilling)
H2O + Ceramides <=> Sphingoid + Carboxylates (rxn19281; gapfilling)
H+ + Ceramides + UDP-GLUCOSE <=> UDP + Glucosyl-Ceramides (rxn19284; gapfilling)
ATP + Ceramides <=> ADP + H+ + Ceramide phosphate (rxn19285; gapfilling)
H2O + Sulfatide <=> Sulfate + H+ + A-GALACTOSYLCERAMIDE (rxn19286; gapfilling)
Choline + Acceptor <=> Betaine aldehyde + Donor-H2 (rxn19288; gapfilling)
S-Adenosyl-L-methionine + Protein-Glutamates <=> S-Adenosyl-homocysteine + protein-L-glutamate-O4-methyl-ester (rxn19292; gapfilling)
H2O + Chitobiose <=> Acetate + 2-(acetylamino)-4-O-(2-amino-2-deoxy-beta-D-glucopyranosyl)-2-deoxy-beta-D-glucopyranose (rxn19294; gapfilling)
H2O2 + 2 H+ + Cl- + RH <=> 2 H2O + Chlorides (rxn19300; gapfilling)
3-phosphoadenylylsulfate + Chondroitin-N-acetyl-galactosamines <=> Adenosine 3-5-bisphosphate + H+ + CHONDROITIN-4-SULFATE (rxn19304; gapfilling)
3-phosphoadenylylsulfate + Chondroitin-N-acetyl-galactosamines <=> Adenosine 3-5-bisphosphate + H+ + Chondroitin-GalNAc-6S (rxn19306; gapfilling)
NADP + ACYL-COA <=> NADPH + H+ + CIS-D2-ENOYL-COA (rxn19311; gapfilling)
ATP + Acetate + DEACETYL-CITRATE-LYASE <=> PPi + AMP + CITRATE-LYASE (rxn19313; gapfilling)
6 H2O + CITRATE-LYASE <=> 6 Acetate + DEACETYL-CITRATE-LYASE (rxn19314; gapfilling)
Citrate-Lyase-Citryl-Forms <=> Oxaloacetate + CITRATE-LYASE (rxn19315; gapfilling)
Citrate + CITRATE-LYASE <=> Acetate + Citrate-Lyase-Citryl-Forms (rxn19317; gapfilling)
H2 + coenzyme F420-2 <=> Reduced coenzyme F420 (rxn19324; gapfilling)
NAD + 4-carboxybenzyl alcohol <=> NADH + H+ + 4-carboxybenzaldehyde (rxn19325; gapfilling)
O2 + 2 H+ + Corticosterone + Reduced-ferredoxins => H2O + 18-Hydroxycorticosterone + Oxidized-ferredoxins (rxn19326; gapfilling)
H2O + crotonobetainyl-CoA => CoA + H+ + 4-(Trimethylammonio)but-2-enoate (rxn19330; gapfilling)
Cyclohexanone + Acceptor <=> Cyclohex-2-enone + Donor-H2 (rxn19334; gapfilling)
H2O + Cyclodextrins <=> Maltodextrins (rxn19335; gapfilling)
H2O + NAD + 4-carboxybenzaldehyde <=> NADH + 2 H+ + Terephthalate (rxn19342; gapfilling)
L-Cysteine + O-Phospho-L-homoserine <=> Phosphate + L-Cystathionine (rxn19343; gapfilling)
Acetyl-CoA + L-Serine + H2S => CoA + Acetate + L-Cysteine (rxn19345; gapfilling)
H2O + L-Cystathionine <=> L-Cysteine + L-Homoserine (rxn19346; gapfilling)
ATP + L-Cysteine + CYS-tRNAs <=> PPi + AMP + H+ + Charged-CYS-tRNAs (rxn19348; gapfilling)
H2O + S-Substituted-L-Cysteines <=> NH3 + Pyruvate + Thiols (rxn19349; gapfilling)
H2O + Cystine <=> NH3 + Pyruvate + Thiocysteine (rxn19350; gapfilling)
NAD + 2 L-Cysteine <=> NADH + H+ + Cystine (rxn19351; gapfilling)
Acceptor + Cytochromes-B-Reduced <=> Cytochromes-B + Donor-H2 (rxn19352; gapfilling)
Cytochromes-B-Reduced <=> Reduced-Cytochromes-o (rxn19353; gapfilling)
O2 + 2 H+ + Cytochromes-D-Reduced <=> H2O + Cytochromes-D (rxn19354; gapfilling)
Cytochromes-B-Reduced + Cytochromes-D <=> Cytochromes-B + Cytochromes-D-Reduced (rxn19355; gapfilling)
NADH + 2 FERRICYTOCHROME-B5 <=> NAD + H+ + 2 FERROCYTOCHROME-B5 (rxn19356; gapfilling)
H2O2 + 2 H+ + 2 Cytochromes-C-Reduced => 2 H2O + 2 Cytochromes-C-Oxidized (rxn19360; gapfilling)
2 H2 + Cytochromes-c3-Oxidized <=> 4 H+ + Cytochromes-c3-Reduced (rxn19361; gapfilling)
N6-Alkylaminopurine + UDP-GLUCOSE <=> UDP + H+ + N6-Alkylaminopurine-glucoside (rxn19362; gapfilling)
D-Lactate + Acceptor <=> Pyruvate + Donor-H2 (rxn19363; gapfilling)
Acetyl-CoA + D-Amino-Acids <=> CoA + H+ + N-Acetyl-D-amino acid (rxn19364; gapfilling)
H2O + O2 + D-Amino-Acids <=> NH3 + H2O2 + 2-Oxo-carboxylates (rxn19365; gapfilling)
ATP + D-ARABINOSE => ADP + H+ + D-Arabinose5-phosphate (rxn19366; gapfilling)
NAD + D-ARABINOSE <=> NADH + H+ + D-Arabinono-1,4-lactone (rxn19367; gapfilling)
D-Glutamate + D-Glutamine => NH3 + gamma-glutamyl-D-glutamate (rxn19370; gapfilling)
D-Lactate + 2 Cytochromes-C-Oxidized <=> Pyruvate + 2 H+ + 2 Cytochromes-C-Reduced (rxn19372; gapfilling)
Sorbitol + Acceptor <=> L-Sorbose + Donor-H2 (rxn19380; gapfilling)
H2O + Acceptor + D-Amino-Acids <=> NH3 + H+ + 2-Oxo-carboxylates + Donor-H2 (rxn19383; gapfilling)
H2O + D-Alanine + ETR-Quinones <=> NH3 + Pyruvate + ETR-Quinols (rxn19385; gapfilling)
D-ribulose-1-P <=> Glycerone-phosphate + Glycolaldehyde (rxn19443; gapfilling)
D-ARABINOSE <=> D-Ribulose (rxn19444; gapfilling)
ATP + D-Ribulose => ADP + H+ + D-ribulose-1-P (rxn19445; gapfilling)
dATP + Depurinated-DNA <=> Deoxyribose triphosphate + DNA-N (rxn19446; gapfilling)
cis-1,2-Dichloroethene + Donor-H2 <=> H+ + Cl- + Chloroethylene + Acceptor (rxn19450; gapfilling)
2-Dehydro-D-gluconate + Acceptor <=> 2,5-diketo-D-gluconate + Donor-H2 (rxn19452; gapfilling)
Deoxycytidine + Nucleoside-Triphosphates <=> H+ + dCMP + Nucleoside-Diphosphates (rxn19454; gapfilling)
Phosphate + Deoxyguanosine <=> Guanine + DEOXY-RIBOSE-1P (rxn19455; gapfilling)
O2 + CPD-9973 + Donor-H2 <=> H2O + Acceptor + EIF5A-HYPUSINE (rxn19456; gapfilling)
Phosphate + Deoxyinosine <=> HYXN + DEOXY-RIBOSE-1P (rxn19457; gapfilling)
ATP + H+ + Deoxy-Ribonucleoside-Monophosphates <=> ADP + Deoxy-Ribonucleoside-Diphosphates (rxn19458; gapfilling)
DEOXY-RIBOSE-5P <=> Acetaldehyde + Glyceraldehyde3-phosphate (rxn19461; gapfilling)
H2O + Iso-Cit <=> Phosphate + isocitrate-dehydrogenase (rxn19463; gapfilling)
1,2-Diacyl-sn-glycerol + ACYL-COA <=> CoA + Triacylglycerols (rxn19468; gapfilling)
ATP + 1,2-Diacyl-sn-glycerol <=> ADP + H+ + L-PHOSPHATIDATE (rxn19470; gapfilling)
Acetyl-CoA + Aliphatic-Alpha-Omega-Diamines <=> CoA + H+ + Aliphatic-N-Acetyl-Diamines (rxn19472; gapfilling)
2-Oxoglutarate + Aliphatic-Alpha-Omega-Diamines <=> L-Glutamate + Aliphatic-Omega-Amino-Aldehydes (rxn19473; gapfilling)
H2O + trans-2-Chlorodienelactone => H+ + 2-Chloromaleylacetate (rxn19477; gapfilling)
Acetyl-CoA + 13-[O(2')-beta-D-glucopyranosyl-beta-D-glucopyranosyloxy]docosanoate O(6'')-acetate => CoA + 13-[O(2')-beta-D-glucopyranosyl-beta-D-glucopyranosyloxy]docosanoate O(6'),O(6'')-diacetate (rxn19482; gapfilling)
H2O + 13-[O(2')-beta-D-glucopyranosyl-beta-D-glucopyranosyloxy]docosanoate O(6'),O(6'')-diacetate => Acetate + H+ + 13-[O(2')-beta-D-glucopyranosyl-beta-D-glucopyranosyloxy]docosanoate O(6'')-acetate (rxn19484; gapfilling)
S-Dihydroorotate + ETR-Quinones <=> Orotate + ETR-Quinols (rxn19489; gapfilling)
DIOH-ISOVALERATE => H2O + 3-Methyl-2-oxobutanoate (rxn19544; gapfilling)
DMSO + Menaquinols <=> H2O + Methyl sulfide + Menaquinones (rxn19546; gapfilling)
H2O + Dimethylglycine + ETF-Oxidized <=> Formaldehyde + Sarcosine + ETF-Reduced (rxn19567; gapfilling)
ATP + NH3 + DIPHTINE <=> ADP + Phosphate + H+ + DIPHTHAMIDE (rxn19570; gapfilling)
H2O + N6-O-disulfo-D-glucosamine => Sulfate + H+ + N-sulfo-D-glucosamine (rxn19571; gapfilling)
D-Lactate + ETR-Quinones <=> Pyruvate + ETR-Quinols (rxn19575; gapfilling)
H+ + 1-4-Dihydroxy-2-naphthoate + Farnesylfarnesylgeraniol => CO2 + PPi + 2-Demethylmenaquinol 8 (rxn19630; gapfilling)
Deoxy-Ribonucleoside-Triphosphates <=> PPi (rxn19632; gapfilling)
NAD + DNA-N <=> AMP + Nicotinamide ribonucleotide (rxn19635; gapfilling)
CTP + DOLICHOL => H+ + CDP + DOLICHOLP (rxn19636; gapfilling)
H2O + DOLICHOLP <=> Phosphate + DOLICHOL (rxn19639; gapfilling)
dTDP-4-oxo-6-deoxy-D-glucose <=> dTDP-4-oxo-L-rhamnose (rxn19641; gapfilling)
NADP + dTDP-rhamnose <=> NADPH + H+ + dTDP-4-oxo-L-rhamnose (rxn19642; gapfilling)
NADH + H+ + dTDP-4-oxo-6-deoxy-D-glucose <=> NAD + dTDP-rhamnose (rxn19644; gapfilling)
NAD + Saturated-Fatty-Acyl-ACPs <=> NADH + H+ + trans-2,3-Dehydroacyl-[acyl-carrier protein] (rxn19651; gapfilling)
NADP + Saturated-Fatty-Acyl-ACPs <=> NADPH + H+ + trans-2,3-Dehydroacyl-[acyl-carrier protein] (rxn19653; gapfilling)
L-3-HYDROXYACYL-COA <=> H2O + TRANS-D2-ENOYL-COA (rxn19657; gapfilling)
6 ATP + 3 L-Serine + 3 2,3-Dihydroxybenzoate <=> 6 PPi + 6 AMP + 3 H+ + Enterobactin (rxn19672; gapfilling)
NADH + H+ + ETF-Oxidized <=> NAD + ETF-Reduced (rxn19680; gapfilling)
CDPethanolamine + 1,2-Diacyl-sn-glycerol <=> CMP + H+ + L-1-PHOSPHATIDYL-ETHANOLAMINE (rxn19681; gapfilling)
O2 + L-Ascorbate + H+ + 1-Aminocyclopropane-1-carboxylate <=> 2 H2O + CO2 + HCN + Dehydroascorbate + Ethylene (rxn19682; gapfilling)
FeS-Proteins + Red-FADH2-Flavoproteins <=> 2 H+ + FeS-Proteins-Reduced + Ox-FAD-Flavoproteins (rxn19687; gapfilling)
NADH-P-OR-NOP + Ox-FAD-Flavoproteins <=> H+ + NAD-P-OR-NOP + Red-FADH2-Flavoproteins (rxn19688; gapfilling)
S-Adenosyl-L-methionine + Fatty-Acids <=> S-Adenosyl-homocysteine + Fatty-Acid-Methyl-Esters (rxn19692; gapfilling)
2 NADPH + Acetyl-CoA + 2 H+ + Malonyl-CoA <=> 2 NADP + 2 CoA + CO2 + Long-Chain-Fatty-Acids (rxn19693; gapfilling)
2 NADH + 2 NADPH + Acetyl-CoA + 4 H+ + Malonyl-CoA <=> 2 NAD + 2 NADP + CoA + CO2 + Fatty-Acyl-CoA (rxn19694; gapfilling)
NADPH + H+ + GDP-4-keto-6-L-deoxygalactose <=> NADP + GUANOSINE_DIPHOSPHATE_FUCOSE (rxn19696; gapfilling)
Oxidized-nitrogenase-reductases + 8 Reduced-ferredoxins <=> 8 Oxidized-ferredoxins + Reduced-nitrogenase-reductases (rxn19697; gapfilling)
16 ATP + Oxidized-nitrogen-reductases + Reduced-nitrogenase-reductases <=> 16 ADP + 16 Phosphate + Oxidized-nitrogenase-reductases + Reduced-nitrogen-reductases (rxn19699; gapfilling)
H2O + Sulfite + 2 Fe+3 => Sulfate + 3 H+ + 2 Fe+2 (rxn19702; gapfilling)
NADPH + Oxidized-flavodoxins => NADP + H+ + Reduced-flavodoxins (rxn19704; gapfilling)
Luteolin + UDP-GLUCOSE <=> UDP + Luteolin 7-O-glucoside (rxn19706; gapfilling)
Flavonols + UDP-GLUCOSE <=> UDP + Flavonol-3-O-B-D-Glucosides (rxn19708; gapfilling)
FeS-Proteins + Red-FMNH2-Flavoproteins <=> 2 H+ + FeS-Proteins-Reduced + Ox-FMN-Flavoproteins (rxn19709; gapfilling)
NADH-P-OR-NOP + Ox-FMN-Flavoproteins <=> H+ + NAD-P-OR-NOP + Red-FMNH2-Flavoproteins (rxn19710; gapfilling)
FMNH2 + NAD-P-OR-NOP <=> FMN + H+ + NADH-P-OR-NOP (rxn19711; gapfilling)
ATP + Formate + Dihydrofolate <=> ADP + Phosphate + 10-Formyldihydrofolates (rxn19715; gapfilling)
H2O + Acceptor + Formyl-methanofurans <=> CO2 + 4 H+ + Donor-H2 + Methanofurans (rxn19729; gapfilling)
NADP + D-Fructose <=> NADPH + H+ + 5-Dehydro-D-fructose (rxn19732; gapfilling)
D-Fructose + Acceptor <=> 5-Dehydro-D-fructose + Donor-H2 (rxn19733; gapfilling)
H+ + D-Fructose + Protein-3-phospho-L-histidines <=> D-fructose-1-phosphate + Protein-Histidines (rxn19734; gapfilling)
5-formyl-H4SPT + Methanofurans => H+ + tetrahydrosarcinapterin + Formyl-methanofurans (rxn19735; gapfilling)
L-Fucose <=> L-Fuculose (rxn19738; gapfilling)
ATP + L-Fucose => ADP + H+ + L-Fucose 1-phosphate (rxn19739; gapfilling)